RHEA:27750: purine-nucleoside phosphorylase

Enzyme classification: EC 2.4.2.1, purine-nucleoside phosphorylase
Equation: 2'-deoxyinosine + phosphate = 2-deoxy-alpha-D-ribose 1-phosphate + hypoxanthine
Participants:
- 2'-deoxyinosine: CHEBI:28997; formula C10H12N4O4, charge 0; SMILES O=c1[nH]cnc2c1ncn2[C@H]1C[C@H](O)[C@@H](CO)O1
- phosphate [hydrogenphosphate]: CHEBI:43474; formula HO4P, charge -2; SMILES O=P([O-])([O-])O
- 2-deoxy-alpha-D-ribose 1-phosphate [2-deoxy-α-D-ribose 1-phosphate(2−)]: CHEBI:57259; formula C5H9O7P, charge -2; SMILES O=P([O-])([O-])O[C@@H]1C[C@H](O)[C@@H](CO)O1
- hypoxanthine: CHEBI:17368; formula C5H4N4O, charge 0; SMILES O=c1[nH]cnc2nc[nH]c12
Reaction SMILES (left to right): O=C1NC=NC2=C1N=CN2[C@H]1C[C@H](O)[C@@H](CO)O1.O=P([O-])([O-])O>>O=P([O-])([O-])O[C@@H]1C[C@H](O)[C@@H](CO)O1.O=C1NC=NC2=C1N/C=N\2
Status: approved, chemically balanced.
Cross-references: EcoCyc DEOXYINOPHOSPHOR-RXN; MetaCyc DEOXYINOPHOSPHOR-RXN; KEGG R02748
Specific form of: a purine 2'-deoxy-D-ribonucleoside + phosphate = a purine nucleobase + 2-deoxy-alpha-D-ribose 1-phosphate (RHEA:36431)

Enzymes curated in Swiss-Prot (10 proteins, 10 organisms):
- Anopheles gambiae (African malaria mosquito): pnp, Purine nucleoside phosphorylase (A4Q998; experimental; PMID:17918964)
- Escherichia coli (strain K12): deoD, Purine nucleoside phosphorylase DeoD-type (P0ABP8; experimental; PMID:235429)
- Plasmodium falciparum: PNP, Purine nucleoside phosphorylase (Q8T9Z7; experimental; PMID:11707439)
- Plasmodium falciparum (isolate 3D7): PNP, Purine nucleoside phosphorylase (Q8I3X4; experimental; PMID:19575810)
- Plasmodium vivax (strain Salvador I): PNP, Purine nucleoside phosphorylase (A5K9M4; experimental; PMID:19575810)
- Salmonella typhimurium (strain LT2 / SGSC1412 / ATCC 700720): deoD, Purine nucleoside phosphorylase DeoD-type (Q8ZJV7; experimental; PMID:235429)
- Bos taurus (Bovine): PNP, Purine nucleoside phosphorylase (P55859; by similarity)
- Homo sapiens (Human): PNP, Purine nucleoside phosphorylase (P00491; by similarity)
- Mus musculus (Mouse): Pnp, Purine nucleoside phosphorylase (P23492; curator inference; PMID:10859343)
- Rattus norvegicus (Rat): Pnp, Purine nucleoside phosphorylase (P85973; by similarity)

Literature: PMID:19575810, PMID:17918964, PMID:235429, PMID:11707439
